A drug

Properties
* Formula: C20H33NO3
* Exact mass: 335.2460
* Mol weight: 335.48

Efficacy
* Antitussive

The drug described above: Oxeladin (INN)
KEGG drug D08310

Classification
* Anatomical Therapeutic Chemical (ATC) classification > R RESPIRATORY SYSTEM > R05 COUGH AND COLD PREPARATIONS > R05D COUGH SUPPRESSANTS, EXCL. COMBINATIONS WITH EXPECTORANTS > R05DB Other cough suppressants > R05DB09 Oxeladin

Comment
* ATC code: R05DB09
* Chemical structure group: DG01086

Cross-references
* CAS: 468-61-1
* PubChem: 96024997
* LigandBox: D08310
* NIKKAJI: J5.923D
